dimethylacetamide
Homo sapiens, Comparative Toxicogenomics Database, MeSH C013959

Interactions in context:
- CAT gene SNP affects the susceptibility to dimethylacetamide (PMID 28749186)
- dimethylacetamide inhibits the reaction [Lipopolysaccharides results in increased secretion of CSF2 protein] (PMID 27782292)
- dimethylacetamide inhibits the reaction [Lipopolysaccharides results in increased secretion of CXCL8 protein] (PMID 27782292)
- dimethylacetamide inhibits the reaction [Lipopolysaccharides results in increased secretion of IL10 protein] (PMID 27782292)
- dimethylacetamide inhibits the reaction [Lipopolysaccharides results in increased secretion of IL6 protein] (PMID 27782292)
- dimethylacetamide inhibits the reaction [TNF protein results in increased secretion of IL6 protein] (PMID 27782292)
- dimethylacetamide inhibits the reaction [Lipopolysaccharides results in increased secretion of TNF protein] (PMID 27782292)

Effects on cell and tissue processes:
- dimethylacetamide inhibits the reaction [Lipopolysaccharides results in increased positive regulation of cytokine production involved in inflammatory response], in Placenta, Cells, Cultured (PMID 27782292)
- dimethylacetamide inhibits the reaction [TNF protein results in increased positive regulation of cytokine production involved in inflammatory response], in Cell Line, Tumor (PMID 27782292)
